S-(hercyn-2-yl)-L-cysteine S-oxide (cpd32379) in ModelSEED biochemistry

formula C12H20N4O5S, charge 0, mass 332.374; SMILES C[N+](C)(C)[C@@H](Cc1c[nH]c(S(=O)C[C@H]([NH3+])C(=O)[O-])n1)C(=O)[O-]; InChIKey CSTNDZVKJNPMIG-PTZMPWRZSA-N

Synonyms: (2R)-2-azaniumyl-3-({4-[(2S)-2-carboxylato-2-(trimethylazaniumyl)ethyl]-1H-imidazol-2-yl}sulfinyl)propanoate; hercynylcysteine S-oxide; hercynylcysteine sulfoxide

MetaCyc CPD-15277; ChEBI 82706

Formed in:
- H2O + S-(hercyn-2-yl)-gamma-L-glutamyl-L-cysteine S-oxide <=> L-Glutamate + S-(hercyn-2-yl)-L-cysteine S-oxide (rxn43215, EC 3.5.1.118)
- NH3 + Pyruvate + 2-(hydroxysulfanyl)hercynine => H2O + H+ + S-(hercyn-2-yl)-L-cysteine S-oxide (rxn45907)
- O2 + L-Cysteine + Hercynine => H2O + S-(hercyn-2-yl)-L-cysteine S-oxide (rxn48112, EC 1.14.99.51)
Consumed in:
- Donor-H2 + S-(hercyn-2-yl)-L-cysteine S-oxide <=> NH3 + Pyruvate + Ergothioneine + Acceptor (rxn40957, EC 4.4.1.36)
- 2 H+ + Donor-H2 + S-(hercyn-2-yl)-L-cysteine S-oxide <=> NH3 + Pyruvate + Ergothioneine + Sulfur-Acceptors (rxn51582)